CXCR4 pathway is affected in CD34+ cells from CAD patients
Expression of a retinoic acid signature in circulating CD34 cells from coronary artery disease patients. Tineke CTM van der Pouw Kraan, et al. BMC Genomics. 2010;11:388-388. PMC2901320, Figure 5

The CXCR4 pathway is affected in CD34+ cells from CAD patients. Genes with a lower expression in CD34+ cells from CAD patients represent the Chemotaxis CXCR4 signaling pathway (P = 2.1 × 10-3). Genes expressed at significantly lower levels are indicated by a red arrow and are encircled for clarity.

Automatic matches of the figure's words to Homo sapiens gene names (unchecked): CXCR4, FYN, JAK2, CRK, VAV1, RAC1, HRAS, RHO, ELK1, STAT3
